A KEGG ortholog group

Functional classification:
  KEGG Orthology (KO) > Brite Hierarchies > Protein families: genetic information processing > Spliceosome
  KEGG Orthology (KO) > Brite Hierarchies > Protein families: genetic information processing > Chaperones and folding catalysts
  Enzymes > 5. Isomerases > 5.2  cis-trans-Isomerases > 5.2.1  cis-trans Isomerases (only sub-subclass identified to date) > 5.2.1.8  peptidylprolyl isomerase
  Spliceosome > Complex C > Other components > PPlases
  Chaperones and folding catalysts > Protein folding catalysts > Peptidyl prolyl isomerase > Cyclophilin

The ortholog described above: peptidyl-prolyl isomerase G (cyclophilin G)
KEGG ortholog K09566
Symbol: PPIG
EC: 5.2.1.8

Genes in model organisms:
  Homo sapiens (human): PPIG
  Mus musculus (house mouse): Ppig
  Caenorhabditis elegans (nematode): cyn-8
  Arabidopsis thaliana (thale cress): AT3G63400, AT4G32420
  Rattus norvegicus (rat): Ppig
  Danio rerio (zebrafish): ppig
  Oryza sativa japonica (Japanese rice): 4328668, 4342555

Cross-references:
  GO: 0003755 0016018

References:
  Mortillaro MJ and Berezney R. Matrin CYP, an SR-rich cyclophilin that associates with the nuclear matrix and splicing factors. J Biol Chem 273:8183-92 (1998) PMID:9525923
  Dubourg B et al. The human nuclear SRcyp is a cell cycle-regulated cyclophilin. J Biol Chem 279:22322-30 (2004) doi:10.1074/jbc.M400736200
